KRAB domain-containing zinc finger protein
KEGG ortholog K09228
Symbol: KRAB

## Diseases
  Transient neonatal diabetes mellitus (H00513)
  Postaxial polydactyly (H01852)
  Neurodevelopmental disorder with dysmorphic facies and skeletal anomalies (H02460)

## Functional classification
  KEGG Orthology (KO) > Brite Hierarchies > Protein families: genetic information processing > Transcription factors
  Transcription factors > Eukaryotic type > Zinc finger > Cys2His2 others

## Genes in model organisms
  Homo sapiens (human): ZNF730, ZNF737, ZNF316, ZNF717, ZNF705G, ZNF705B, ZNF729, ZNF605, ZNF783, ZNF722, ZNF559-ZNF177, ZNF891, ZNF256, ZNF443, ZNF267, ZNF211, ZNF234, ZNF266, ZNF273, ZNF460, ZNF268, ZNF275, ZNF765-ZNF761, ZNF257, ZIM3, ZNF554, ZNF689, ZNF354B, ZNF641, 122539214, ZNF816, ZNF543, ZNF813, ZNF441, ZNF440, ZNF573, ZNF57, ZNF792, ZNF684, ZNF786, ZFP92, ZFP28, ZFP90, ZNF597, ZNF785, ZNF688, ZNF480, ZNF534, ZNF578, ZNF418, ZNF417, ZNF548, ZNF560, ZNF563, ZNF420, ZNF565, ZNF582, ZNF583, ZNF599, ZNF558, ZNF98, ZNF738, ZNF714, ZNF681, ZNF555, ZNF569, ZNF570, ZNF595, ZNF425, ZNF746, ZNF782, ZFP1, ZNF519, ZNF836, ZNF610, ZNF600, ZNF320, ZNF497, ZNF550, ZNF846, ZNF791, ZNF564, ZNF709, ZNF433, ZNF114, ZNF567, ZNF383, ZNF780B, ZNF676, ZNF100, ZNF540, ZNF92, ZNF679, ZNF596, ZNF169, ZNF525, ZNF431, ZNF721, ZNF675, ZNF778, ZNF627, ZNF585A, ZNF626, ZNF584, ZNF25, ZNF485, ZFP30, ZNF510, ZNF620, ZNF718, ZNF549, ZNF324, ZNF473, ZNF658, ZNF337, ZNF285, ZNF777, ZNF544, ZNF311, ZNF547, ZIK1, ZNF776, ZNF780A, ZNF283, ZNF615, ZNF841, ZNF763, ZFP82, ZNF493, ZNF875, ZNF619, ZNF621, ZNF454, ZNF707, ZNF354C, ZNF181, ZNF546, ZNF678, ZFP69, ZNF680, ZNF517, ZNF850, ZNF404, ZNF284, ZNF677, ZNF892, ZNF860, ZNF879, ZFP57, ZNF81, ZNF530, ZNF713, ZNF429, ZNF233, ZNF699, ZNF829, ZNF568, ZNF773, ZNF728, ZNF790, ZNF808, ZNF888, ZNF761, ZNF470, ZNF749, ZNF324B, ZNF662, ZNF793, ZNF805, ZNF880, ZNF772, ZNF705A, ZNF506, ZNF724, ZNF716, ZNF727, ZNF571, ZNF589, ZNF107, ZNF44, ZNF853, ZNF586, ZNF562, ZSCAN32, ZNF331, ZNF823, ZNF416, ZNF334, ZNF701, ZNF83, ZNF415, ZNF302, ZNF253, ZNF695, ZNF248, ZNF630, ZNF286A, ZNF304, ZNF490, ZNF398, ZNF624, ZNF471, ZNF492, ZFP14, ZNF317, ZNF529, RBAK, ZNF77, ZNF250, ZNF350, ZNF667, ZNF674, ZNF723, ZFP69B, ZNF649, ZNF732, ZNF354A, ZNF736, ZNF705D, ZNF878, ZNF814, ZNF726, ZNF735, ZFP37, ZNF2, ZNF3, ZNF7, ZNF8, ZNF10, ZNF12, ZNF14, ZNF708, ZNF17, ZNF19, ZNF20, ZNF182, ZNF23, ZNF26, ZNF28, ZNF33A, ZNF33B, ZNF37A, ZNF41, ZNF43, ZNF45, ZNF66, ZNF69, ZNF74, ZNF79, ZNF84, ZNF221, ZNF85, ZNF90, ZNF91, ZNF99, ZNF222, ZNF124, ZNF132, ZNF133, ZNF135, ZNF136, ZNF140, ZNF141, ZNF154, ZNF155, ZNF157, ZNF175, ZNF177, ZNF180, ZNF184, ZNF189, ZNF195, ZNF200, ZNF205, ZNF208, ZNF214, ZNF223, ZNF224, ZNF225, ZNF226, ZNF227, ZNF112, ZNF229, ZNF230, ZNF426, ZNF343, ZNF557, ZNF768, ZNF419, ZNF665, ZNF552, ZNF669, ZNF212, ZNF671, ZNF613, ZNF442, ZNF556, ZNF606, ZNF614, ZNF430, ZNF34, ZNF436, ZNF611, ZNF93, ZNF484, ZNF282, ZNF528, ZNF333, ZNF527, ZNF559, ZNF347, ZNF577, ZNF607, ZNF514, ZNF382, ZNF587, ZNF566, ZNF30, ZNF551, ZNF616, ZNF766, ZNF468, ZNF160, ZNF799, ZNF625, ZNF700, ZNF439, ZNF486, ZNF479, ZNF251, ZNF682, ZNF765, ZNF845, ZNF300, ZNF461, ZNF585B, ZNF764, ZNF235, ZNF561, ZNF670, ZNF101, ZNF264, ZNF254, ZNF432, ZNF623
  Mus musculus (house mouse): Gm2026, Gm3055, Zfp984, Gm14308, Zfp850, Gm4724, Gm20939, Gm10778, Zfp729b, Gm19428, Zfp534, Zfp282, Zfp956, Zfp764l1, AW146154, Gm32687, Gm35315, Gm21297, Zfp120, Zfp119a, Gm39469, Gm19802, Gm10323, AB010352, Gm12258, Gm45871, Zfp607b, Gm51792, Gm51793, Zfp988, Zfp87, Zfp617, Zfp286, Zfp184, Zfp982, Zfp871, Zfp175, Zfp719, Zfp180, Zfp677, Gm4767, Zfp947, Zfp748, Zfp729a, Zfp273, Zfp583, Zfp354a, Zfp879, AU041133, Zfp455, Zfp595, Zfp7, Zfp160, Zfp472, Zfp81, Zfp959, Zfp1, Zfp101, Zfp11, Zfp13, Zfp26, Zfp27, Zfp28, Zfp30, Zfp37, Zfp39, Zfp40, Zfp46, Zfp51, Zfp52, Zfp54, Zfp57, Zfp59, Zfp60, Zfp61, Zfp85, Zfp9, Zfp90, Zfp92, Zfp93, Zfp94, Zfp97, Zik1, Zim1, Zfp334, Zfp189, Zfp12, Zfp212, Zfp954, Zfp418, Zfp772, Zfp114, Zfp790, Zfp940, Zfp420, Zfp382, Zfp939, AI987944, Zfp768, Zfp764, Zfp958, Zfp930, Zfp868, Zfp961, Zfp612, Zfp426, Zfp809, Zfp599, Zfp810, Zfp65, Zfp825, Zfp709, Zfp938, Zfp454, Zfp867, Zfp458, Zfp874a, Zfp58, Zfp647, Zfp641, Zfp760, Zfp994, Zfp811, Zfp799, Zfp870, Zfp952, Zfp563, Zfp119b, Zfp53, Zfp68, Zfp267, Zfp933, A430033K04Rik, Zfp128, Zfp324, Zfp568, Zfp14, Zfp473, Zfp791, Zfp317, Zfp937, Zfp300, Zfp747, Zfp275, Zfp398, Zfp354b, Zfp354c, Zfp182, Zfp944, Zfp459, Zfp853, Zfp786, Zfp78, Zfp82, Zfp866, Zfp781b, Zfp780b, Gm10033, Gm5141, Rsl1, Zfp948, Zfp229, Zfp663, Zfp69, Zfp667, Zfp941, Zfp873, Zfp456, Zfp874b, Zfp950, Zfp457, Zfp708, Zfp268, Zfp985, Zfp141, Zfp975, Zfp560, Gm21814, Zfp960, Zfp316, Gm5784, Zfp345, Zfp607a, Zfp108, Zfp386, Zfp113, Zfp235, Zfp111, Zfp109, Zfp112, Rbak, Zfp872, Zfp551, Zfp963, Zfp987, Zfp951, Gm14322, Gm6710, Gm38396, Gm14419, Gm14430, Zfp997, Zfp953, Zfp808, Zfp964, Zfp977, Gm14393, Gm14391, Gm14326, Zfp991, BC024063, Zfp600, Gm14434, Gm9222, 2610021A01Rik, Zfp936, Zfp869, Zfp442, Zfp605, Zfp788, Zfp169, Zfp707, Zfp746, Zfp688, Zfp932, Zfp715, 2810021J22Rik, Zfp619, Zfp597, Zfp689, Zfp626, Zfp935, Zfp251, Zfp949, 2610008E11Rik, Zfp157, Zfp661, Zfp558, Zfp777, Zfp566, Zfp248, Zfp74, Zfp974, Zfp763, Zfp433, Zfp383, Zfp946, Zfp84, Zfp819, Zfp773, Zfp735, Zfp266, Zfp712, Zfp623, Zfp747l1
  Drosophila melanogaster (fruit fly): CG11902
  Rattus norvegicus (rat): Zfp867, Znf57l, Zfp786, Zfp9, Zfp951, Zfp949, Zfp958, Zfp267, Zfp560, Zfp952, Zfp715, Zfp869, Zfp717, Zfp617, Zfp27, Zfp866, Zfp663, Zfp964, Zfp11, Zfp791, Znf81, Zfp69, Zfp300, Zfp160, Zfp605, Znf624l, Zfp433l, Zfp708, 100909998, Znf780b, Zfp82, Zfp77, Znf709l, Zfp182, Zfp113, Zfp873, Zfp950l4, Zfp790l2, 102546572, Zfp658, 102547287, Znf773, Zfp790, Zfp808l1, Zfp623, Zfp619, Zfp108, Zfp28, Zfp94l1, Zfp878, Zfp748, Zfp950, Zfp948, Zfp729, Zfp677, 2010315B03Rikl, Znf768, Zfp764, Zfp688, Zfp950l7, Zfp442, Zfp647, Zfp853, Zfp119bl, Zfp951l1, 102555644, Zfp788, Znf354b, Zfp719, Zfp78, Zfp938, Zfp420, Zfp599, Zfp51, Zfp470, Zfp568, Zfp239l1, 108348302, Zfp37, Zfp111, Giot1, Zfp354a, Zfp382, Zfp180, Zfp386, Zfp709, Zfp597, Zfp455, Zfp689, Zfp13, Zfp12, Rbak, Zfp418, Zfp606, Zfp473, Zfp275, Zfp282, Zfp212, Zfp46, Zfp641, Zfp39, Zfp316, Znf846, Zfp68, Zfp169, Zfp184, Zfp612, Zfp54, Zfp53, Zfp954, Zim1, Zfp667, Zfp112, Zfp84, Zfp819, Zfp956, Zfp746, Zfp189, Zfp563, Zfp763, Zfp472, Zfp707, Zfp157, Zfp52, Zfp57, Zfp870, Zfp101, Zfp707l1, Zfp324, Zfp74, Zfp251, Zfp26, Zfp266, Zfp799, Zfp868, Zfp879, Zfp286a, Zfp874b, Zfp90, Zfp1, Zfp51l1, Zfp583, Zfp61, Zfp94, Znf568l-ps1, Zfp14, Zfp458, Zfp133, Zfp398, Zfp248, Zfp534l2, Zfp317, Zfp773-ps1, Zfp566, Zfp777, Zfp92, Zfp455l1, Zfp729b, Zfp551, Zfp334, Zfp59, Zfp939, Zfp141, Zfp709l1, Zfp758, Zfp40, Zfp426, Zfp418l1, 2610008E11Rikl, Zfp933, Zfp81, Zfpl, Zfp354c
